Reaction: ATP + H2O + Selenomethionine <-> Phosphate + Diphosphate + Se-Adenosyl-L-selenomethionine (SABIO-RK)

Escherichia coli: methionine adenosyltransferase (EC 2.5.1.6), metK (P0A817). Source: S-Adenosylmethionine Synthetase from Escherichia coli (PMID 6251075).
  - ATP + H2O + Selenomethionine => Se-Adenosyl-L-selenomethionine + Diphosphate + Phosphate; activated by K+; recombinant; pH 8.3, 25 °C; Activation constant(K+) 0.005 M, concentration(K+) 0.1 M, concentration(ATP) 0 to 0.0012 M, Km(ATP) 0.00015 M, concentration(Selenomethionine) 0.0062 M
  - Selenomethionine + H2O + ATP => Phosphate + Diphosphate + Se-Adenosyl-L-selenomethionine; activated by NH4+; recombinant; pH 8.3, 25 °C; concentration(Selenomethionine) 0.0062 M, concentration(ATP) 0.0012 M, Activation constant(NH4+) 0.003 M
  - ATP + H2O + Selenomethionine => Se-Adenosyl-L-selenomethionine + Phosphate + Diphosphate; activated by TI+; recombinant; pH 8.3, 25 °C; Activation constant(TI+) 0.0003 M, concentration(Selenomethionine) 0.0062 M, concentration(ATP) 0.0012 M
  - Selenomethionine + H2O + ATP => Se-Adenosyl-L-selenomethionine + Phosphate + Diphosphate; activated by Cs+; recombinant; pH 8.3, 25 °C; Activation constant(Cs+) 0.015 M, concentration(Selenomethionine) 0.0062 M, concentration(ATP) 0.0012 M
  - ATP + H2O + Selenomethionine => Phosphate + Diphosphate + Se-Adenosyl-L-selenomethionine; activated by Li+; recombinant; pH 8.3, 25 °C; concentration(ATP) 0.0012 M, Activation constant(Li+) 0.013 M, concentration(Selenomethionine) 0.0062 M
  - H2O + Selenomethionine + ATP => Se-Adenosyl-L-selenomethionine + Diphosphate + Phosphate; activated by Na+; recombinant; pH 8.3, 25 °C; concentration(Selenomethionine) 0.0062 M, Activation constant(Na+) 0.04 M, concentration(ATP) 0.0012 M
  - ATP + H2O + Selenomethionine => Diphosphate + Phosphate + Se-Adenosyl-L-selenomethionine; activated by K+; recombinant; pH 8.3, 25 °C; concentration(ATP) 0.0007 M, Km(Selenomethionine) 0.0006 M, concentration(K+) 0.1 M
  - ATP + Selenomethionine + H2O => Se-Adenosyl-L-selenomethionine + Phosphate + Diphosphate; activated by NH4+; recombinant; pH 8.3, 25 °C; concentration(NH4+) 0.05 M, Km(Selenomethionine) 0.0006 M, concentration(ATP) 0.0007 M
  - Selenomethionine + ATP + H2O => Se-Adenosyl-L-selenomethionine + Diphosphate + Phosphate; activated by TI+; recombinant; pH 8.3, 25 °C; Km(Selenomethionine) 0.0014 M, concentration(TI+) 0.002 M, concentration(ATP) 0.0007 M
  - H2O + Selenomethionine + ATP => Diphosphate + Se-Adenosyl-L-selenomethionine + Phosphate; activated by Cs+; recombinant; pH 8.3, 25 °C; concentration(ATP) 0.0007 M, Km(Selenomethionine) 0.003 M, concentration(Cs+) 0.2 M
  - Selenomethionine + ATP + H2O => Phosphate + Diphosphate + Se-Adenosyl-L-selenomethionine; activated by Li+; recombinant; pH 8.3, 25 °C; Km(Selenomethionine) 0.003 M, concentration(ATP) 0.0007 M, concentration(Li+) 0.2 M
  - Selenomethionine + ATP + H2O => Phosphate + Se-Adenosyl-L-selenomethionine + Diphosphate; activated by Na+; recombinant; pH 8.3, 25 °C; Km(Selenomethionine) 0.003 M, concentration(ATP) 0.0007 M, concentration(Na+) 0.2 M